adenylate cyclase 3
KEGG ortholog K08043
Symbol: ADCY3
EC: 4.6.1.1

Reactions catalysed
* ATP <=> 3',5'-Cyclic AMP + Diphosphate (R00089)
* GTP <=> 3',5'-Cyclic GMP + Diphosphate (R00434)

Pathways
* Purine metabolism (map00230)
* Metabolic pathways (map01100)
* Endocrine resistance (map01522)
* Rap1 signaling pathway (map04015)
* Calcium signaling pathway (map04020)
* cGMP-PKG signaling pathway (map04022)
* cAMP signaling pathway (map04024)
* Chemokine signaling pathway (map04062)
* Phospholipase D signaling pathway (map04072)
* Hormone signaling (map04081)
* Neuroactive ligand signaling (map04082)
* Oocyte meiosis (map04114)
* Longevity regulating pathway (map04211)
* Longevity regulating pathway - multiple species (map04213)
* Adrenergic signaling in cardiomyocytes (map04261)
* Vascular smooth muscle contraction (map04270)
* Apelin signaling pathway (map04371)
* Gap junction (map04540)
* Platelet activation (map04611)
* Circadian entrainment (map04713)
* Thermogenesis (map04714)
* Retrograde endocannabinoid signaling (map04723)
* Glutamatergic synapse (map04724)
* Cholinergic synapse (map04725)
* GABAergic synapse (map04727)
* Olfactory transduction (map04740)
* Inflammatory mediator regulation of TRP channels (map04750)
* map04900 (map04900)
* Insulin secretion (map04911)
* GnRH signaling pathway (map04912)
* Ovarian steroidogenesis (map04913)
* Progesterone-mediated oocyte maturation (map04914)
* Estrogen signaling pathway (map04915)
* Melanogenesis (map04916)
* Thyroid hormone synthesis (map04918)
* Oxytocin signaling pathway (map04921)
* Regulation of lipolysis in adipocytes (map04923)
* Aldosterone synthesis and secretion (map04925)
* Relaxin signaling pathway (map04926)
* Cortisol synthesis and secretion (map04927)
* Parathyroid hormone synthesis, secretion and action (map04928)
* Cushing syndrome (map04934)
* Growth hormone synthesis, secretion and action (map04935)
* Vasopressin-regulated water reabsorption (map04962)
* Salivary secretion (map04970)
* Gastric acid secretion (map04971)
* Pancreatic secretion (map04972)
* Bile secretion (map04976)
* Morphine addiction (map05032)
* Vibrio cholerae infection (map05110)
* Human cytomegalovirus infection (map05163)
* Human T-cell leukemia virus 1 infection (map05166)
* Pathways in cancer (map05200)
* Chemical carcinogenesis - receptor activation (map05207)
* Dilated cardiomyopathy (map05414)

Diseases
* Genetic obesity (H02106)

Functional classification
* Enzymes > 4. Lyases > 4.6  Phosphorus-oxygen lyases > 4.6.1  Phosphorus-oxygen lyases (only sub-subclass identified to date) > 4.6.1.1  adenylate cyclase

Genes in model organisms
* Homo sapiens (human): ADCY3
* Mus musculus (house mouse): Adcy3
* Drosophila melanogaster (fruit fly): Ac3
* Rattus norvegicus (rat): Adcy3
* Danio rerio (zebrafish): adcy3b, adcy3a

Cross-references
* GO: 0008294

References
* Bakalyar HA and Reed RR. Identification of a specialized adenylyl cyclase that may mediate odorant detection. Science 250:1403-6 (1990) PMID:2255909
